Caption: At least four tissues contribute to immune responses against human pathogens, including fat body, hemocytes, and salivary gland and midgut epithelia. Upon recognition of the pathogen, proteinase cascades are initiated, which activate a number of downstream immune reactions. These include (i) the Toll pathway leading to antimicrobial peptide production, (ii) activation of phenoloxidases resulting in melanin production, and (iii) activation of thioester proteins as part of the complement pathway. Two mosquito serpins (SRPNs) act as acute-phase response molecules: SRPN6 (blue dots) and 10 (red stain) are upregulated in epithelial midgut cells upon malaria parasite invasion. SRPN6 protein is also detectable upon malaria parasite invasion of the salivary gland epithelium. The only mosquito serpin with known molecular function is SRPN2, which regulates melanization by inhibiting the serine proteinase that activates prophenoloxidase. BL, basal lamina; CLIP, clip-domain serine proteinase; PAP, phenoloxidase-activating protease; PM; peritrophic matrix; PO, phenoloxidase; SPE, spaetzle-processing enzyme; SRPN, serpin; TAP, thioester protein-activation protease; TEP, thioester protein
Paper: The roles of serpins in mosquito immunology and physiology. Melissa M. Gulley, et al. J Insect Physiol. ;59(2):138-147. PMC3560325, F1
Pathway figure: The roles of serpins in mosquito immunology and physiology
